UDPglucose:scopoletin O-beta-D-glucosyltransferase
KEGG reaction R03594

## Equation
UDP-glucose + Scopoletin <=> UDP + Scopolin

## Compounds
* UDP (C00015, C9H14N2O12P2)
* UDP-glucose (C00029, C15H24N2O17P2)
* Scopolin (C01527, C16H18O9)
* Scopoletin (C01752, C10H8O4)

## Substrate-product pairs
* UDP / UDP-glucose (RC00005)
* Scopolin / Scopoletin (RC00171)

## Pathways
* Biosynthesis of various plant secondary metabolites (map00999)
* Biosynthesis of secondary metabolites (map01110)

## Enzymes
* scopoletin glucosyltransferase (EC 2.4.1.128)

## Orthologs
* scopoletin glucosyltransferase (TOGT1, K23260)

## Cross-references
* RHEA: 20456
